pathway: Carbon fixation pathways in prokaryotes

ModelSEED model template for core metabolism, version 6. Each reaction is followed by the functional roles that bring it into a model.

FAD + Succinate + H+ => Fumarate + FADH2 (rxn00288; conditional)
  requires: (Succinate dehydrogenase hydrophobic membrane anchor protein AND Succinate dehydrogenase iron-sulfur protein (EC 1.3.99.1) AND Succinate dehydrogenase cytochrome b-556 subunit AND Succinate dehydrogenase cytochrome b558 subunit AND Succinate dehydrogenase flavoprotein subunit (EC 1.3.99.1)) OR (Fumarate reductase subunit C AND Fumarate reductase flavoprotein subunit (EC 1.3.99.1) AND Fumarate reductase subunit D)
NADPH + Acrylyl-CoA <=> NADP + Propionyl-CoA (rxn00668; conditional)
  requires: acrylyl-CoA reductase (NADPH) (EC 1.3.1.84) OR Acryloyl-CoA reductase AcuI/YhdH (EC 1.3.1.84)